Glutamine, Glutamate, Aspartate and Asparagine Biosynthesis (SEED subsystem)

Functional roles, each with the reactions it catalyses.

Glutamine synthetase type I (EC 6.3.1.2)
  ATP + NH3 + L-Glutamate <=> ADP + Phosphate + L-Glutamine + H+ (rxn00187)
  ATP + NH3 + Undecaprenyl-diphospho-N-acetylmuramoyl-(N-acetylglucosamine)-L-alanyl-D-glutamyl-L-lysyl-D-alanyl-D-alanine <=> ADP + Phosphate + H+ + Undecaprenyl-diphospho-N-acetylmuramoyl-(N-acetylglucosamine)-L-alanyl-D-glutaminyl-L-lysyl-D-alanyl-D-alanine (rxn03406)
  ATP + NH3 + Undecaprenyl-diphospho-N-acetylmuramoyl-(N-acetylglucosamine)-L-alanyl-gamma-D-glutamyl-L-lysyl-D-alanyl-D-alanine <=> ADP + Phosphate + H+ + Undecaprenyl-diphospho-N-acetylmuramoyl-(N-acetylglucosamine)-L-alanyl-D-isoglutaminyl-L-lysyl-D-alanyl-D-alanine (rxn03407)
  ATP + NH3 + Undecaprenyl-diphospho-N-acetylmuramoyl--N-acetylglucosamine-L-ala-D-glu-meso-2-6-diaminopimeloyl-D-ala-D-ala <=> ADP + Phosphate + H+ + Undecaprenyl-diphospho-N-acetylmuramoyl-(N-acetylglucosamine)-L-alanyl-D-glutaminyl-meso-2,6-diaminopimeloyl-D-alanyl-D-alanine (rxn03409)
Glutamate synthase [NADPH] large chain (EC 1.4.1.13)
  NADP + 2 L-Glutamate <=> NADPH + 2-Oxoglutarate + L-Glutamine + H+ (rxn00085)
Glutamate synthase [NADPH] small chain (EC 1.4.1.13)
  NADP + 2 L-Glutamate <=> NADPH + 2-Oxoglutarate + L-Glutamine + H+ (rxn00085)
Glutaminase (EC 3.5.1.2)
  H2O + L-Glutamine => NH3 + L-Glutamate (rxn00189)
NAD-specific glutamate dehydrogenase (EC 1.4.1.2)
  H2O + NAD + L-Glutamate <=> NADH + NH3 + 2-Oxoglutarate + H+ (rxn00182)
NAD-specific glutamate dehydrogenase (EC 1.4.1.2), eukaryotic type
  H2O + NAD + L-Glutamate <=> NADH + NH3 + 2-Oxoglutarate + H+ (rxn00182)
NAD-specific glutamate dehydrogenase (EC 1.4.1.2), large form
  H2O + NAD + L-Glutamate <=> NADH + NH3 + 2-Oxoglutarate + H+ (rxn00182)
Aspartate aminotransferase (EC 2.6.1.1)
  2-Oxoglutarate + L-Aspartate <=> L-Glutamate + Oxaloacetate (rxn00260)
  2-Oxoglutarate + L-Tyrosine <=> L-Glutamate + p-hydroxyphenylpyruvate (rxn00527)
  2-Oxoglutarate + 4-Hydroxy-L-glutamate <=> L-Glutamate + 4-Hydroxy-2-oxoglutarate (rxn02339)
NADP-specific glutamate dehydrogenase (EC 1.4.1.4)
  H2O + NADP + L-Glutamate <=> NADPH + NH3 + 2-Oxoglutarate + H+ (rxn00184)
Glutamine synthetase (EC 6.3.1.2)
  ATP + NH3 + L-Glutamate <=> ADP + Phosphate + L-Glutamine + H+ (rxn00187)
Glutamine synthetase type II, eukaryotic (EC 6.3.1.2)
  ATP + NH3 + L-Glutamate <=> ADP + Phosphate + L-Glutamine + H+ (rxn00187)
Glutamine synthetase type III, GlnN (EC 6.3.1.2)
  ATP + NH3 + L-Glutamate <=> ADP + Phosphate + L-Glutamine + H+ (rxn00187)
Glutamine synthetase, clostridia type (EC 6.3.1.2)
  ATP + NH3 + L-Glutamate <=> ADP + Phosphate + L-Glutamine + H+ (rxn00187)
Putative glutamine synthetase, Rickettsiales type (EC 6.3.1.2)
  ATP + NH3 + L-Glutamate <=> ADP + Phosphate + L-Glutamine + H+ (rxn00187)
Asparagine synthetase [glutamine-hydrolyzing] (EC 6.3.5.4)
  H2O + ATP + L-Aspartate + L-Glutamine <=> PPi + AMP + L-Glutamate + H+ + L-Asparagine (rxn00416)
Glutamate racemase (EC 5.1.1.3)
  L-Glutamate <=> D-Glutamate (rxn00193)
Aspartate--ammonia ligase (EC 6.3.1.1)
  ATP + NH3 + L-Aspartate <=> PPi + AMP + H+ + L-Asparagine (rxn00340)
L-asparaginase (EC 3.5.1.1)
  H2O + L-Asparagine <=> NH3 + L-Aspartate (rxn00342)
Aspartate ammonia-lyase (EC 4.3.1.1)
  L-Aspartate <=> NH3 + Fumarate (rxn00347)
Ferredoxin-dependent glutamate synthase (EC 1.4.7.1)
  2 L-Glutamate + 2 Oxidizedferredoxin <=> 2-Oxoglutarate + L-Glutamine + 2 H+ + 2 Reducedferredoxin (rxn12822)

Class: Amino Acids and Derivatives > Glutamine, glutamate, aspartate, asparagine; ammonia assimilation